Bordbar2011_HumanErythrocyte_MetabolicNetwork (BioModels MODEL1106080000): Glutathione Metabolism
Organism: Homo sapiens
5 reactions and 14 genes.

1. gamma-glutamylcyclotransferase
   5-L-Glutamyl-L-alanine [extracellular] => 5-Oxoproline [cytoplasm] + L-Alanine [cytoplasm]
   Genes: Gctg.1

2. 5-Oxoproline amidohydrolase (ATP-hydrolysing) (ir)
   5-Oxoproline + ATP + 2 H2O => ADP + L-Glutamate + H+ + Phosphate  (cytoplasm)
   Genes: Oplah.1

3. gamma-glutamylcysteine synthetase, EC 6.3.2.2
   ATP + L-Cysteine + L-Glutamate => ADP + gamma-L-Glutamyl-L-cysteine + H+ + Phosphate  (cytoplasm)
   Genes: Gclm.1 and Gclc.1

4. glutathione synthetase, EC 6.3.2.3
   ATP + gamma-L-Glutamyl-L-cysteine + Glycine => ADP + Reduced glutathione + H+ + Phosphate  (cytoplasm)
   Genes: Gss.1

5. glutathione peridoxase
   2 Reduced glutathione + Hydrogen peroxide => Oxidized glutathione + 2 H2O  (cytoplasm)
   Genes: Prdx2.3 or Prdx1.1 or Prdx1.2 or Gpx1.2 or Prdx1.3 or Gpx1.1 or Gpx4.1 or Prdx2.1 or Prdx2.2

Genes: Gctg.1, Gclm.1, Gclc.1, Prdx2.3, Prdx1.1, Prdx1.2, Gpx1.2, Prdx1.3, Gpx1.1, Gpx4.1, Prdx2.1, Prdx2.2, Gss.1, Oplah.1